Automatic matches of the figure's words to Homo sapiens gene names (unchecked): RUNX2, SOD2, SIRT6, SIRT1, SIRT3, 100187907, CTSK, NFATC1

Caption: Normally, SIRT1 activates the Wnt/β-catenin pathway to promote bone formation, activates FOXO and PGC-1α to reduce ROS damage to OB, inhibits PPARγ signaling to block BMSCs from differentiating to adipocytes, and inhibits the NF-κB signaling pathway to reduce OC. SIRT3 activates FOXO, PGC-1α, and SOD2, promotes the AMPK/PGC-1α signaling axis, and protects OB, suppresses the NF-κB signaling pathway, and reduces OC. SIRT6 activates the Akt-mTOR pathway and ERα-FasL axis and inhibits the NF-κB signaling pathway to maintain bone metabolic homeostasis. When estrogen declines, the activity of SIRTs decreases and their function is inhibited, leading to the exacerbation of PMOP
Paper: New Perspectives on Postmenopausal Osteoporosis: Mechanisms and Potential Therapeutic Strategies of Sirtuins and Oxidative Stress. Huiying Zhao, et al. Antioxidants (Basel). 2025 May;14(5). PMC12108454, F2
Pathway figure: New Perspectives on Postmenopausal Osteoporosis: Mechanisms and Potential Therapeutic Strategies of Sirtuins and Oxidative Stress
